# PMEPA1, prostate transmembrane protein, androgen induced 1 (Homo sapiens)

Lipid-related gene in the LIPID MAPS Proteome Database (LMP002386). Gene ID 56937. UniProt Q969W9, Q5JY37.

Synonyms: STAG1; TMEPAI
Map Location: 20q13.31-q13.33
Summary: This gene encodes a transmembrane protein that contains a Smad interacting motif (SIM). Expression of this gene is induced by androgens and transforming growth factor beta, and the encoded protein suppresses the androgen receptor and transforming growth factor beta signaling pathways though interactions with Smad proteins. Overexpression of this gene may play a role in multiple types of cancer. Alternatively spliced transcript variants encoding multiple isoforms have been observed for this gene. [provided by RefSeq, Dec 2011]
Function: Functions as a negative regulator of TGF-beta signaling and thereby probably plays a role in cell proliferation, differentiation, apoptosis, motility, extracellular matrix production and immunosuppression. In the canonical TGF-beta pathway, ZFYVE9/SARA recruits the intracellular signal transducer and transcriptional modulators SMAD2 and SMAD3 to the TGF-beta receptor. Phosphorylated by the receptor, SMAD2 and SMAD3 then form a heteromeric complex with SMAD4 that translocates to the nucleus to regulate transcription. Through interaction with SMAD2 and SMAD3, LDLRAD4 may compete with ZFYVE9 and SMAD4 and prevent propagation of the intracellular signal (PubMed:20129061, PubMed:24627487). Also involved in down-regulation of the androgen receptor (AR), enhancing ubiquitination and proteasome-mediated degradation of AR, probably by recruiting NEDD4 (PubMed:18703514). {ECO:0000269 PubMed:18703514, ECO:0000269 PubMed:20129061, ECO:0000269 PubMed:24627487}.
Induction: Up-regulated by androgen and TGF-beta (at protein level). {ECO:0000269 PubMed:18703514, ECO:0000269 PubMed:20129061}.
Similarity: Belongs to the PMEPA1 family. {ECO:0000305}.
Subcellular Location: Early endosome membrane; Single-pass membrane protein. Golgi apparatus membrane; Single-pass membrane protein.
Subunit: Interacts with NEDD4 (WW-binding motifs). Interacts with AR. Interacts with LDLRAD4. Interacts (via the SMAD interaction motif) with SMAD2 and SMAD3. {ECO:0000269 PubMed:12907594, ECO:0000269 PubMed:18703514, ECO:0000269 PubMed:20129061, ECO:0000269 PubMed:24627487}.
Tissue Specificity: Highest expression in prostate. Also expressed in ovary.
Reactome pathways: Disease; Downregulation of TGF-beta receptor signaling; Loss of Function of SMAD2/3 in Cancer; Loss of Function of SMAD4 in Cancer; Loss of Function of TGFBR1 in Cancer; Loss of Function of TGFBR2 in Cancer; Signaling by TGF-beta Receptor Complex; Signaling by TGF-beta Receptor Complex in Cancer; Signal Transduction; SMAD2/3 MH2 Domain Mutants in Cancer; SMAD2/3 Phosphorylation Motif Mutants in Cancer; SMAD4 MH2 Domain Mutants in Cancer; TGF-beta receptor signaling activates SMADs; TGFBR1 KD Mutants in Cancer; TGFBR1 LBD Mutants in Cancer; TGFBR2 Kinase Domain Mutants in Cancer; TGFBR2 MSI Frameshift Mutants in Cancer
GO function: R-SMAD binding (IPI); WW domain binding (IPI)
GO process: androgen receptor signaling pathway (NAS); negative regulation of pathway-restricted SMAD protein phosphorylation (IDA); negative regulation of SMAD protein complex assembly (IDA); negative regulation of transforming growth factor beta receptor signaling pathway (IDA); transforming growth factor beta receptor signaling pathway (TAS)
GO component: early endosome membrane (IDA); endosome membrane (IDA); Golgi membrane (IDA); integral component of membrane (NAS); plasma membrane (TAS)